phosphoryl chloride
Homo sapiens, Comparative Toxicogenomics Database, MeSH C013196

Phosphoryl chloride results in decreased activity of protein:
- BCHE (PMID 12641435)
